Heme O biosynthesis in Yersinia pseudotuberculosis serotype I (strain IP32953)

Class: Porphyrin-containing compound metabolism

Sub-pathway: heme O from protoheme
Step 1 of 1: Protoheme IX farnesyltransferase, gene cyoE (YPTB0948), UniProt Q66DU5, EC 2.5.1.141
  heme b + (2E,6E)-farnesyl diphosphate + H2O = Fe(II)-heme o + diphosphate [RHEA:28070]
  Location: Cell inner membrane; Multi-pass membrane protein
  Function: Converts heme B (protoheme IX) to heme O by substitution of the vinyl group on carbon 2 of heme B porphyrin ring with a hydroxyethyl farnesyl side group.
  Evidence for the pathway: by sequence model
